Curated chemical-gene interactions, Comparative Toxicogenomics Database
Organism: Oryctolagus cuniculus

Effects on cell and tissue processes:
- the compound results in increased lipid oxidation, in Erythrocytes (PMID 25305479)
- the compound results in increased positive regulation of reactive oxygen species metabolic process, in Erythrocytes (PMID 25305479)

Compound: Polysaccharides (MeSH D011134)
